MNXR129887: thioredoxin-disulfide reductase (NADPH)

Reaction: 2,5-Diaziridinyl-hydroquinone (MNXM165639) + 2 NADP(+) (MNXM5) = 2,5-bis(aziridin-1-yl)-1,4-benzoquinone (MNXM34551) + 2 NADPH (MNXM738702)
Not balanced or not checked.
Compounds:
- 2,5-Diaziridinyl-hydroquinone (MNXM165639; sabiorkM:25709), C10H12N2O2, charge 0, SMILES OC1=CC(N2CC2)=C(O)C=C1N1CC1
- NADP(+) (MNXM5; chebi:58349), C21H25N7O17P3, charge -3, SMILES NC(=O)C1=CC=C[N+]([C@@H]2O[C@H](COP(=O)([O-])OP(=O)([O-])OC[C@H]3O[C@@H](N4C=NC5=C4N=CN=C5N)[C@H](OP(=O)([O-])[O-])[C@@H]3O)[C@@H](O)[C@H]2O)=C1
- 2,5-bis(aziridin-1-yl)-1,4-benzoquinone (MNXM34551; chebi:19363), C10H10N2O2, charge 0, SMILES O=C1C=C(N2CC2)C(=O)C=C1N1CC1
- NADPH (MNXM738702; chebi:57783), C21H26N7O17P3, charge -4, SMILES NC(=O)C1=CN([C@@H]2O[C@H](COP(=O)([O-])OP(=O)([O-])OC[C@H]3O[C@@H](N4C=NC5=C4N=CN=C5N)[C@H](OP(=O)([O-])[O-])[C@@H]3O)[C@@H](O)[C@H]2O)C=CC1
EC numbers: 1.8.1.9 (thioredoxin-disulfide reductase (NADPH))

The same reaction in each source database:
- SABIO-RK 10621: 2 H+ + 2 NADPH + 2,5-Diaziridinyl-1,4-benzoquinone = 2 NADP+ + 2,5-Diaziridinyl-hydroquinone
